A compound

[Properties]
* Formula: C19H18O4
* Exact mass: 310.1205
* Mol weight: 310.3438

The compound described above: 7-Hydroxy-3-(4-methoxyphenyl)-4-propyl-2H-1-benzopyran-2-one
KEGG compound C15051
Also called: 7-Hydroxy-3-(4-methoxyphenyl)-4-propylcoumarin

[Cross-references]
* CAS: 5219-18-1
* PubChem: 17396048
* ChEBI: 79571
* NIKKAJI: J2.791.772K
